# low molecular weight protein-tyrosine phosphatase
KEGG ortholog K25307
Symbol: wzb, etp
EC: 3.1.3.48

Pathways
- Two-component system (map02020)

Functional classification
- Enzymes > 3. Hydrolases > 3.1  Acting on ester bonds > 3.1.3  Phosphoric-monoester hydrolases > 3.1.3.48  protein-tyrosine-phosphatase

Genes in model organisms
- Arabidopsis thaliana (thale cress): AT3G44620
- Escherichia coli K-12 MG1655: etp, wzb
- Bacillus subtilis subsp. subtilis 168: yfkJ
- Oryza sativa japonica (Japanese rice): 4346297
- Mycobacterium tuberculosis H37Rv: ptpA
- Pseudomonas aeruginosa PAO1: ptpA
- Synechocystis sp. PCC 6803: slr0328

Cross-references
- COG: COG0394
- GO: 0004725

References
- Stevenson G et al. Organization of the Escherichia coli K-12 gene cluster responsible for production of the extracellular polysaccharide colanic acid. J Bacteriol 178:4885-93 (1996) PMID:8759852
- Vincent C et al. Cells of Escherichia coli contain a protein-tyrosine kinase, Wzc, and a phosphotyrosine-protein phosphatase, Wzb. J Bacteriol 181:3472-7 (1999) doi:10.1128/JB.181.11.3472-3477.1999
